Organism: Homo sapiens
Source: CORUM
Cell line: renal cortex membranes
Purification: affinity chromatography technology
Reference: PMID 14576052

Subunits (2):
- CBLIF (cobalamin binding intrinsic factor): Cobalamin binding intrinsic factor
- CUBN (cubilin): Cubilin

Complex: Cubilin-intrinsic factor-cobalamin complex
Cobalamin (vitamin B12 is bound to the intrinsic factor GIF.
Synonyms: Cubilin-IF-B12 receptor complex
Functions: cobalamin transport
